Pathway figure: Molecular enrichment networks of genes associated with diabesity and the cluster 3 network enrichment analysis
Paper: Involvement of Essential Signaling Cascades and Analysis of Gene Networks in Diabesity. Udhaya Kumar S., et al. Genes (Basel). 2020 Nov;11(11):1256. PMC7693799, F7
Automatic matches of the figure's words to Homo sapiens gene names (unchecked): PIK3C2A, TERC, CTSS, EGFR, B2M, RPS27A, MMP8, MMP9, SHC1, IL5, INPPL1, TIMP2, PRKCZ, IRS1, INS, INSR, LDLR

Caption: Molecular enrichment networks of genes associated with diabesity and the cluster 3 network enrichment analysis. Visualization of GO gene enrichment profiling using Cytoscape on the basis of ClueGO/CluePedia network processing deciphered from cluster 3. A combination cluster enrichment analysis, such as the GO BF, MF, and KEGG pathway, was provided by the plugin. GO term network connectivity identified by gene-shared edges and cohesive clusters (kappa score ≥ 0.4) and showing pathways (p-value ≤ 0.05). The node size indicates the p-value. The color code of nodes corresponds to the functional group to which they belong. Bold colored characters signify the most essential functional terms which define the pathways within each class. Each node constitutes a precise term for cluster 3.
